# Paroxysmal Nerve Pain
Organism: Homo sapiens
Source: DisGeNet, disease

Members (15):
AGER, CACNA2D1, CXCR4, CYP17A1, GAL, GFRA1, GRM5, HMGB1, HTR2C, NTRK1, OPRM1, SCN10A, SCN9A, TAC1, TNF